Organism: Nitrobacter winogradskyi (strain ATCC 25391 / DSM 10237 / CIP 104748 / NCIMB 11846 / Nb-255)

Sub-pathway: chorismate from D-erythrose 4-phosphate and phosphoenolpyruvate
Step 2 of 7: 3-dehydroquinate synthase, gene aroB (Nwi_0396), UniProt Q3SVM8, EC 4.2.3.4
  7-phospho-2-dehydro-3-deoxy-D-arabino-heptonate = 3-dehydroquinate + phosphate [RHEA:21968]
  Cofactors: Co(2+), Zn(2+), NAD(+)
  Location: Cytoplasm
  Evidence for the pathway: by sequence model
Step 3 of 7: 3-dehydroquinate dehydratase, gene aroQ (Nwi_1751), UniProt Q3SRS9, EC 4.2.1.10
  3-dehydroquinate = 3-dehydroshikimate + H2O [RHEA:21096]
  Function: Catalyzes a trans-dehydration via an enolate intermediate.
  Evidence for the pathway: by sequence model
Step 4 of 7: Shikimate dehydrogenase (NADP(+)), gene aroE (Nwi_2977), UniProt Q3SNB4, EC 1.1.1.25
  shikimate + NADP(+) = 3-dehydroshikimate + NADPH + H(+) [RHEA:17737]
  Evidence for the pathway: by sequence model
Step 5 of 7: Shikimate kinase, gene aroK (Nwi_0395), UniProt Q3SVM9, EC 2.7.1.71
  shikimate + ATP = 3-phosphoshikimate + ADP + H(+) [RHEA:13121]
  Cofactors: Mg(2+)
  Location: Cytoplasm
  Function: Catalyzes the specific phosphorylation of the 3-hydroxyl group of shikimic acid using ATP as a cosubstrate.
  Evidence for the pathway: by sequence model
Step 6 of 7: 3-phosphoshikimate 1-carboxyvinyltransferase, gene aroA (Nwi_0209), UniProt Q3SW64, EC 2.5.1.19
  3-phosphoshikimate + phosphoenolpyruvate => 5-O-(1-carboxyvinyl)-3-phosphoshikimate + phosphate [RHEA:21256]
  Location: Cytoplasm
  Evidence for the pathway: by sequence model
Step 7 of 7: Chorismate synthase, gene aroC (Nwi_0629), UniProt Q3SUZ5, EC 4.2.3.5
  5-O-(1-carboxyvinyl)-3-phosphoshikimate = chorismate + phosphate [RHEA:21020]
  Cofactors: FMNH2
  Evidence for the pathway: by sequence model

Pathway: chorismate biosynthesis (metabolic intermediate biosynthesis) in Nitrobacter winogradskyi (strain ATCC 25391 / DSM 10237 / CIP 104748 / NCIMB 11846 / Nb-255).
